Caption: Plasma membrane (PM) and ER are involved in the plant heat stress response. Heat stress alters the physical state of membranes and affects membrane proteins as well as the membrane structure; for example, membrane microdomains can be subtly changed, which induces the clustering of signaling proteins correspondingly to make adjustments. The PM-located RBOHD is embraced within and regulated by the special membrane region; the calcium-permeable channel CNGC6, which is activated by cyclic adenosine monophosphate (cAMP), primarily mediates the calcium influx; and lipid translocases ABC and ALA cope with structural lipid flipping and/or flopping, resulting in changes to the membrane stability. Membrane-associated PIPK, PLD, and PLC perceive changes in the states of membranes and trigger the lipid-signaling molecules PIP2, PA, and IP3, respectively, and when phosphorylated to IP6, IP3 can mediate the calcium release from the ER. The burst of cytosolic calcium can also activate the RBOHD, which induces a rapid increase in hydrogen peroxide (H2O2) and triggers the ROS/redox signaling pathway, including MAPK-HSFs and MBF1c-HSFA3-DREB2A, during the heat stress response (HSR). MAPK-HSFs can regulate the expression of CAT, conversely controlling the level of ROS; the phosphorylation of calcium-dependent protein kinase (CDPK) also activates RBOHD. Calcium binding to CaM3 evokes CBK3/PP7 and the transcription factors of the HSR, such as HSFs and WRKY39. The heat sensors involved in the ER-UPR are comprised of bZIP28 (spliced in Golgi) and IRE1 (splicing bZIP60 mRNA), and ER-UPR also requires chaperone BiP binding to unfold protein for correct folding. The FAD2 and FAD3 in the ER are important components in the control of membrane fluidity during the HSR.
Paper: An Overview of Biomembrane Functions in Plant Responses to High-Temperature Stress. Yue Niu, et al. Front Plant Sci. 2018;9:915. PMC6037897, FIGURE 1
Pathway figure: Plasma membrane (PM) and ER are involved in the plant heat stress response
